Organism: Mus musculus

Ligands in cell-cell communication lists:
- Copa (Coatomer subunit alpha): listed by NicheNet v1; predicted
- Fgf1 (Fibroblast growth factor 1): listed by NicheNet v1; predicted

Receptor: Sphk1
Protein name: Sphingosine kinase 1